Demethylmacrocin (cpd01597) in ModelSEED biochemistry

formula C44H74NO17, charge 1, mass 888.0; SMILES CC[C@H]1OC(=O)C[C@@H](O)[C@H](C)[C@@H](O[C@@H]2O[C@H](C)[C@@H](O[C@H]3C[C@@](C)(O)[C@@H](O)[C@H](C)O3)[C@H]([NH+](C)C)[C@H]2O)[C@@H](CC=O)C[C@@H](C)C(=O)/C=C/C(C)=C/[C@@H]1CO[C@@H]1O[C@H](C)[C@@H](O)[C@@H](O)[C@H]1O; InChIKey ALZAOGATQMXJKX-UQRCBBHQSA-O

Synonyms: 2'''-O-Demethyllactenocin; [(2R,3R,4E,6E,9R,11R,12S,13S,14R)-12-{[3,6-dideoxy-4-O-(2,6-dideoxy-3-C-methyl-alpha-L-ribo-hexopyranosyl)-3-(dimethylazaniumyl)-beta-D-glucopyranosyl]oxy}-2-ethyl-14-hydroxy-5,9,13-trimethyl-8,16-dioxo-11-(2-oxoethyl)oxacyclohexadeca-4,6-dien-3-yl]methyl 6-deoxy-beta-D-allopyranoside

KEGG C02400; MetaCyc DEMETHYLMACROCIN; ChEBI 76819

Formed in:
- dTDP-L-mycarose + Demethyllactenocin <=> H+ + dTDP + Demethylmacrocin (rxn04313, EC 2.4.1.-)
- dTDP-beta-L-mycarose + Demethyllactenocin <=> H+ + dTDP + Demethylmacrocin (rxn14324, EC 2.4.1.318)
- dTDP-beta-L-mycarose + demethyllactenocin <=> H+ + dTDP + Demethylmacrocin (rxn48920)
Consumed in:
- S-Adenosyl-L-methionine + Demethylmacrocin <=> S-Adenosyl-homocysteine + H+ + Macrocin (rxn02052, EC 2.1.1.102)
- S-Adenosyl-L-methionine + Demethylmacrocin <=> S-Adenosyl-homocysteine + H+ + macrocin (rxn49151)